Reaction: 2-oxoglutarate (MNXM1368744) + an electron-transfer quinol (MNXM162252) = an electron-transfer quinone (MNXM2824) + (S)-2-hydroxyglutarate (MNXM733231)
Mass and charge balanced.

The same reaction in each source database:
- MetaCyc: (S)-2-hydroxyglutarate + an electron-transfer quinone => 2-oxoglutarate + an electron-transfer quinol

Names: (S)-2-hydroxyglutarate dehydrogenase
EC numbers: 1.1.5.13 ((S)-2-hydroxyglutarate dehydrogenase)
Source identifiers: MetaCyc RXN0-7319
MetaNetX MNXR165255
